Caption: A: Co-expression network analysis of lncRNAs and their target genes in the starch and sucrose metabolism pathways. B-C: Co-expressed lncRNAs and their target genes involved in the starch and sucrose metabolism pathways. The upward arrow represents the positive regulation of DEGs by DELs, while the downward arrow represents the negative regulation of DEGs by DELs
Paper: Transcriptomic analysis reveals long non-coding RNA involved in the key metabolic pathway in response to Botrytis cinerea in kiwifruit. Yijia Ma, et al. BMC Plant Biol. 2025;25(NA). PMC11998429, F7
Pathway figure: Co-expression network analysis of lncRNAs and their target genes in the starch and sucrose metabolism pathways
